Caption: (A) Exponentially growing cultures exhibit aerobic glycolysis and rely on elevated glutamine consumption to fuel mitochondrial metabolism. This results in increased lactate and ammonium production as cells rewire their metabolism to maintain carbon, nitrogen, and redox balance. (B) Stationary phase cultures metabolize glucose mainly by oxidation in the TCA cycle, which provides much higher ATP yields and reduced byproduct accumulation. An increased proportion of incoming glucose is diverted into the oxidative pentose phosphate pathway to maintain NADPH levels.
Paper: Metabolic flux rewiring in mammalian cell cultures. Jamey D. Young. Curr Opin Biotechnol. ;24(6):10.1016/j.copbio.2013.04.016. PMC3775942, F1
Pathway figure: Metabolic flux rewiring in mammalian cell cultures
